# Small molecule transport

Organism: Mus musculus
Source: MitoCarta3.0 (Rath et al. 2021, PMID:33174596)

Members (15):
- Vdac2 (voltage-dependent anion channel 2): (outer membrane)
- Mpc2 (mitochondrial pyruvate carrier 2): (inner membrane)
- Mpv17l (Mpv17 transgene, kidney disease mutant-like): (inner membrane)
- Mpc1l (mitochondrial pyruvate carrier 1 like): (inner membrane)
- Ccdc51 (coiled-coil domain containing 51): (inner membrane)
- Letmd1 (LETM1 domain containing 1): (membrane)
- Mrs2 (MRS2 magnesium transporter): (inner membrane)
- Slc8b1 (solute carrier family 8 (sodium/lithium/calcium exchanger), member B1): (inner membrane)
- Slc30a9 (solute carrier family 30 (zinc transporter), member 9): (inner membrane)
- Mpv17 (MpV17 mitochondrial inner membrane protein): (inner membrane)
- Stard7 (StAR related lipid transfer domain containing 7): (intermembrane space)
- Vdac1 (voltage-dependent anion channel 1): (outer membrane)
- Mpc1 (mitochondrial pyruvate carrier 1): (inner membrane)
- Vdac3 (voltage-dependent anion channel 3): (outer membrane)
- Romo1 (reactive oxygen species modulator 1): (inner membrane)

Further genes annotated to more specific terms (70):
- Abca9 (ATP-binding cassette, sub-family A member 9)
- Abcb10 (ATP-binding cassette, sub-family B member 10)
- Abcb6 (ATP-binding cassette, sub-family B member 6)
- Abcb7 (ATP-binding cassette, sub-family B member 7)
- Abcb8 (ATP-binding cassette, sub-family B member 8)
- Abcd1 (ATP-binding cassette, sub-family D member 1)
- Abcd2 (ATP-binding cassette, sub-family D member 2)
- Abcd3 (ATP-binding cassette, sub-family D member 3)
- Mcu (mitochondrial calcium uniporter)
- Mcub (mitochondrial calcium uniporter dominant negative beta subunit)
- Micu1 (mitochondrial calcium uptake 1)
- Micu2 (mitochondrial calcium uptake 2)
- Micu3 (mitochondrial calcium uptake family, member 3)
- Mtch1 (mitochondrial carrier 1)
- Mtch2 (mitochondrial carrier 2)
- Sfxn1 (sideroflexin 1)
- Sfxn2 (sideroflexin 2)
- Sfxn3 (sideroflexin 3)
- Sfxn4 (sideroflexin 4)
- Sfxn5 (sideroflexin 5)
- Slc25a1 (solute carrier family 25 (mitochondrial carrier, citrate transporter), member 1)
- Slc25a10 (solute carrier family 25 (mitochondrial carrier, dicarboxylate transporter), member 10)
- Slc25a11 (solute carrier family 25 (mitochondrial carrier oxoglutarate carrier), member 11)
- Slc25a12 (solute carrier family 25 (mitochondrial carrier, Aralar), member 12)
- Slc25a13 (solute carrier family 25 (mitochondrial carrier, adenine nucleotide translocator), member 13)
- Slc25a14 (solute carrier family 25 (mitochondrial carrier, brain), member 14)
- Slc25a15 (solute carrier family 25 (mitochondrial carrier ornithine transporter), member 15)
- Slc25a16 (solute carrier family 25 (mitochondrial carrier, Graves disease autoantigen), member 16)
- Slc25a18 (solute carrier family 25 (mitochondrial carrier), member 18)
- Slc25a19 (solute carrier family 25 (mitochondrial thiamine pyrophosphate carrier), member 19)
- Slc25a2 (solute carrier family 25 (mitochondrial carrier, ornithine transporter) member 2)
- Slc25a20 (solute carrier family 25 (mitochondrial carnitine/acylcarnitine translocase), member 20)
- Slc25a21 (solute carrier family 25 (mitochondrial oxodicarboxylate carrier), member 21)
- Slc25a22 (solute carrier family 25 (mitochondrial carrier, glutamate), member 22)
- Slc25a23 (solute carrier family 25 (mitochondrial carrier; phosphate carrier), member 23)
- Slc25a24 (solute carrier family 25 (mitochondrial carrier, phosphate carrier), member 24)
- Slc25a25 (solute carrier family 25 (mitochondrial carrier, phosphate carrier), member 25)
- Slc25a26 (solute carrier family 25 (mitochondrial carrier, phosphate carrier), member 26)
- Slc25a27 (solute carrier family 25, member 27)
- Slc25a28 (solute carrier family 25, member 28)
- Slc25a29 (solute carrier family 25 (mitochondrial carrier, palmitoylcarnitine transporter), member 29)
- Slc25a3 (solute carrier family 25 (mitochondrial carrier, phosphate carrier), member 3)
- Slc25a30 (solute carrier family 25, member 30)
- Slc25a31 (solute carrier family 25 (mitochondrial carrier; adenine nucleotide translocator), member 31)
- Slc25a32 (solute carrier family 25, member 32)
- Slc25a33 (solute carrier family 25, member 33)
- Slc25a34 (solute carrier family 25, member 34)
- Slc25a35 (solute carrier family 25, member 35)
- Slc25a36 (solute carrier family 25, member 36)
- Slc25a37 (solute carrier family 25, member 37)
- Slc25a38 (solute carrier family 25, member 38)
- Slc25a39 (solute carrier family 25, member 39)
- Slc25a4 (solute carrier family 25 (mitochondrial carrier, adenine nucleotide translocator), member 4)
- Slc25a40 (solute carrier family 25, member 40)
- Slc25a41 (solute carrier family 25, member 41)
- Slc25a42 (solute carrier family 25, member 42)
- Slc25a43 (solute carrier family 25, member 43)
- Slc25a44 (solute carrier family 25, member 44)
- Slc25a45 (solute carrier family 25, member 45)
- Slc25a46 (solute carrier family 25, member 46)
- Slc25a47 (solute carrier family 25, member 47)
- Slc25a48 (solute carrier family 25, member 48)
- Slc25a5 (solute carrier family 25 (mitochondrial carrier, adenine nucleotide translocator), member 5)
- Slc25a51 (solute carrier family 25, member 51)
- Slc25a53 (solute carrier family 25, member 53)
- Slc25a54 (solute carrier family 25, member 54)
- Smdt1 (single-pass membrane protein with aspartate rich tail 1)
- Ucp1 (uncoupling protein 1 (mitochondrial, proton carrier))
- Ucp2 (uncoupling protein 2 (mitochondrial, proton carrier))
- Ucp3 (uncoupling protein 3 (mitochondrial, proton carrier))

Parent terms: is a MitoCarta3.0 mitochondrial proteome
Child terms with annotated genes: SLC25A family (51); ABC transporters (8); Calcium uniporter (6); Sideroflexins (5)
